1,3-diacyl-sn-glycerol

SwissLipids class SLM:000117145.
Abbreviation: 1,3-sn-DAG
Parent class: 1,3-diacylglycerol
Formula: C5H6O5R2
SMILES: O[C@H](COC([*])=O)COC([*])=O
ChEBI: CHEBI:77272
Lipid structures in the class: 2601